Acyl-[acyl-carrier protein] (cpd11628) in ModelSEED biochemistry

formula C3H4OR2S, charge 0, mass 90.0; SMILES *[NH2+][C@@H](COP(=O)([O-])OCC(C)(C)[C@@H](O)C(=O)NCCC(=O)NCCSC(*)=O)C(*)=O

Synonyms: ACYL-ACP; Acyl-SfmA; CH3(CH2)xCO-S-ACP; Long-chain acyl-[acyl-carrier protein]; Long-chain-acyl-[acyl-carrier protein]; VL-diunsaturated-acyl-ACPs; a very-long-chain di-unsaturated fattyl acyl-[acp]; a very-long-chain di-unsaturated fattyl acyl-[acyl-carrier protein]

KEGG C00173, C20683; MetaCyc ACYL-ACP, Acyl-SfmA, VL-diunsaturated-acyl-ACPs

Formed in:
- ATP + Higher fatty acid + ACP <=> PPi + AMP + H+ + Acyl-[acyl-carrier protein] (rxn05996, EC 6.2.1.20)
- ATP + ACP + Acid <=> PPi + AMP + Acyl-[acyl-carrier protein] (rxn07235, EC 6.2.1.20)
- Acetyl-CoA + ACP <=> CoA + Acyl-[acyl-carrier protein] (rxn11231)
- NAD + ACP + Long-chain aldehyde <=> NADH + H+ + Acyl-[acyl-carrier protein] (rxn16326, EC 1.2.1.80)
- NADP + ACP + Long-chain aldehyde <=> NADPH + H+ + Acyl-[acyl-carrier protein] (rxn16327, EC 1.2.1.80)
- ATP + ACP + Fatty-Acids <=> PPi + AMP + Acyl-[acyl-carrier protein] (rxn47455)
Consumed in:
- NAD + Acyl-[acyl-carrier protein] <=> NADH + H+ + trans-2,3-Dehydroacyl-[acyl-carrier protein] (rxn05994, EC 1.3.1.9)
- NADP + Acyl-[acyl-carrier protein] <=> NADPH + H+ + trans-2,3-Dehydroacyl-[acyl-carrier protein] (rxn05995, EC 1.3.1.10, 1.3.1.104)
- Malonyl-acyl-carrierprotein- + Acyl-[acyl-carrier protein] <=> CO2 + ACP + 3-Oxoacyl-[acyl-carrier protein] (rxn06238, EC 2.3.1.41)
- Galbeta1->3acyl1Gro + Acyl-[acyl-carrier protein] <=> ACP + MGDG (rxn06703, EC 2.3.1.141)
- L-1-Lysophosphatidylethanolamine + Acyl-[acyl-carrier protein] <=> Phosphatidylethanolamine + ACP (rxn06803, EC 2.3.1.40)
- 12 NADPH + 12 H+ + 6 Malonyl-acyl-carrierprotein- + Acyl-[acyl-carrier protein] <=> 6 H2O + 12 NADP + 6 CO2 + Myristoyl-ACP + 6 ACP (rxn11303)
- 11 NADPH + 11 H+ + 6 Malonyl-acyl-carrierprotein- + Acyl-[acyl-carrier protein] <=> 6 H2O + 11 NADP + 6 CO2 + 6 ACP + tetradecenoyl-[acyl-carrier protein] (rxn11304)
- 14 NADPH + 14 H+ + 7 Malonyl-acyl-carrierprotein- + Acyl-[acyl-carrier protein] <=> 7 H2O + 14 NADP + 7 CO2 + hexadecanoyl-acp + 7 ACP (rxn11306)
- 13 NADPH + 13 H+ + 7 Malonyl-acyl-carrierprotein- + Acyl-[acyl-carrier protein] <=> 7 H2O + 13 NADP + 7 CO2 + 7 ACP + hexadecenoyl-[acyl-carrier protein] (rxn11307)
- 16 NADPH + 16 H+ + 8 Malonyl-acyl-carrierprotein- + Acyl-[acyl-carrier protein] <=> 8 H2O + 16 NADP + 8 CO2 + 8 ACP + Stearoyl-[acyl-carrier protein] (rxn11309)
- 15 NADPH + 15 H+ + 8 Malonyl-acyl-carrierprotein- + Acyl-[acyl-carrier protein] <=> 8 H2O + 15 NADP + 8 CO2 + 8 ACP + Octadecenoyl-ACP (rxn11310)
- S-Adenosyl-L-methionine + Acyl-[acyl-carrier protein] <=> 5-Methylthioadenosine + ACP + N-Acyl-L-homoserine lactone (rxn14374, EC 2.3.1.184)
- Glycerol-3-phosphate + Acyl-[acyl-carrier protein] <=> 1-Acyl-sn-glycerol 3-phosphate + ACP (rxn14401, EC 2.3.1.15)
- 1-Acyl-sn-glycerol 3-phosphate + Acyl-[acyl-carrier protein] <=> 1,2-diacyl-sn-glycerol 3-phosphate + ACP (rxn14402, EC 2.3.1.51)
- Acyl-[acyl-carrier protein] + ACYL-SN-GLYCEROL-3P <=> ACP + L-PHOSPHATIDATE (rxn16846, EC 2.3.1.51)
- Acyl-[acyl-carrier protein] + SN-3-D-GALACTOSYL-SN-2-ACYLGLYCEROL <=> ACP + D-Galactosyl-12-diacyl-glycerols (rxn17457, EC 2.3.1.141)
- S-Adenosyl-L-methionine + Acyl-[acyl-carrier protein] <=> 5-Methylthioadenosine + ACP + Acyl-homoserine-lactones (rxn17470, EC 2.3.1.184)
- Acyl-[acyl-carrier protein] + 2-ACYL-GPE <=> ACP + L-1-PHOSPHATIDYL-ETHANOLAMINE (rxn19066, EC 2.3.1.40)
- Glycerol-3-phosphate + Acyl-[acyl-carrier protein] <=> ACP + ACYL-SN-GLYCEROL-3P (rxn20934, EC 2.3.1.15)
- Acyl-[acyl-carrier protein] + LYSO-ORNITHINE-LIPIDS <=> ACP + ORNITHINE-LIPIDS (rxn22900, EC 2.3.1.-, 2.3.1.270)
- H2O + Acyl-[acyl-carrier protein] <=> ACP + Fatty-Acids (rxn24506, EC 3.1.2.14)
- Phosphate + Acyl-[acyl-carrier protein] <=> ACP + Acyl-Phosphates (rxn25683, EC 2.3.1.cq)
- Malonyl-acyl-carrierprotein- + Acyl-[acyl-carrier protein] + Saturated-Fatty-Acyl-ACPs <=> CO2 + ACP + 3-Oxoacyl-[acyl-carrier protein] (rxn27546, EC 2.3.1.41)
- 3 O2 + Acyl-[acyl-carrier protein] + 2 Reduced flavodoxin <=> 3 H2O + 2 Oxidized flavodoxin + n-Alkanal + Pimelyl-[acyl-carrier protein] (rxn40022, EC 1.14.15.12)
- H+ + Malonyl-acyl-carrierprotein- + Acyl-[acyl-carrier protein] <=> CO2 + ACP (rxn41040, EC 2.3.1.179, 2.3.1.41)
- Acyl-[acyl-carrier protein] + 1-octadecanoyl-sn-glycerol 3-phosphate <=> ACP + 1-Stearoyl-L-Phosphatidate (rxn41206)
- Acyl-[acyl-carrier protein] + L-alanyl-SfmA + glycyl-SfmB <=> 2 H+ + 2 ACP + Acyl-alanylglycinyl-SfmB (rxn41412)
- H+ + Malonyl-acyl-carrierprotein- + Acyl-[acyl-carrier protein] <=> CO2 + ACP + VL-Diunsaturated-3-Oxo-Acyl-ACPs (rxn43239)
- Acyl-[acyl-carrier protein] + GlcNAc-tunicaminyl-uracil <=> H+ + ACP + Tunicamycin (rxn43759, EC 2.3.1.M33)
- Glycerol-3-phosphate + Acyl-[acyl-carrier protein] <=> ACP (rxn45303)
- H+ + Malonyl-CoA + Acyl-[acyl-carrier protein] + Donor-H2 <=> CoA + 2 CO2 + ACP + Acceptor + Terminal-Olefins (rxn47451)
- Acyl-[acyl-carrier protein] + 2-Acyl-sn-glycerol-3-phosphates <=> ACP + L-PHOSPHATIDATE (rxn48327)
- Acyl-[acyl-carrier protein] + Protein-L-lysine <=> ACP + a [protein]-N6-acyl-L-lysine (rxn57462)